Organism: Methanosarcina acetivorans (strain ATCC 35395 / DSM 2834 / JCM 12185 / C2A)

Member: 3-phosphoshikimate 1-carboxyvinyltransferase, gene aroA (MA_4544), UniProt Q8THH3, EC 2.5.1.19
  3-phosphoshikimate + phosphoenolpyruvate => 5-O-(1-carboxyvinyl)-3-phosphoshikimate + phosphate [RHEA:21256]
  Location: Cytoplasm
  Evidence for the pathway: by sequence model

Sub-pathway: chorismate from D-erythrose 4-phosphate and phosphoenolpyruvate
Step 3 of 7: 3-dehydroquinate dehydratase, gene aroD (MA_4593), UniProt Q8THC4, EC 4.2.1.10
  3-dehydroquinate = 3-dehydroshikimate + H2O [RHEA:21096]
  Function: Involved in the third step of the chorismate pathway, which leads to the biosynthesis of aromatic amino acids. Catalyzes the cis-dehydration of 3-dehydroquinate (DHQ) and introduces the first double bond of the aromatic ring to yield 3-dehydroshikimate.
  Evidence for the pathway: by sequence model
Step 4 of 7: Shikimate dehydrogenase (NADP(+)), gene aroE (MA_4594), UniProt Q8THC3, EC 1.1.1.25
  shikimate + NADP(+) = 3-dehydroshikimate + NADPH + H(+) [RHEA:17737]
  Evidence for the pathway: by sequence model
Step 5 of 7: Shikimate kinase, gene aroK (MA_1378), UniProt Q8TR06, EC 2.7.1.71
  shikimate + ATP = 3-phosphoshikimate + ADP + H(+) [RHEA:13121]
  Location: Cytoplasm
Step 7 of 7: Chorismate synthase, gene aroC (MA_0550), UniProt Q8TT87, EC 4.2.3.5
  5-O-(1-carboxyvinyl)-3-phosphoshikimate = chorismate + phosphate [RHEA:21020]
  Cofactors: FMNH2
  Function: Catalyzes the anti-1,4-elimination of the C-3 phosphate and the C-6 proR hydrogen from 5-enolpyruvylshikimate-3-phosphate (EPSP) to yield chorismate, which is the branch point compound that serves as the starting substrate for the three terminal pathways of aromatic amino acid biosynthesis. This reaction introduces a second double bond into the aromatic ring system.
  Evidence for the pathway: by sequence model

Pathway: chorismate biosynthesis (metabolic intermediate biosynthesis) in Methanosarcina acetivorans (strain ATCC 35395 / DSM 2834 / JCM 12185 / C2A).
